# CALM2
Type: protein
Organism: Homo sapiens
Identifier: P0DP24
Protein name: Calmodulin-2

Curated causal relations that act on it:
CCP110 (Centriolar coiled-coil protein of 110 kDa) up-regulates the activity of CALM2 by binding.
  Evidence (PMID 16760425; Homo sapiens, HEK-293 cell): We report that CP110 interacts with two different Ca2+-binding proteins, calmodulin (CaM) and centrin, in vivo. our data demonstrate a functional role for CaM binding to CP110 and suggest that CP110 cooperates with CaM and centrin to regulate progression through cytokinesis.

calcium(2+) (small molecule) up-regulates CALM2 by chemical activation.
  Evidence (PMID 10448861; Mus musculus): Treatment with igf-1 or insulin and dexamethasone mobilizes intracellular calcium, activates the ca2+/calmodulin-dependent phosphatase calcineurin, and induces the nuclear translocation of the transcription factor nf-atc1.
  Evidence (PMID 10884684; Homo sapiens): Calmodulin is the best studied and prototypical example of the e-f-hand family of ca2+-sensing proteins. In the event of a transient rise in Ca2+, the Ca2+ ion is coordinated in each Ca2+-binding loop of Ca2+–CaM by seven, primarily carboxylate, ligands. The binding of Ca2+ leads to substantial alterations in the interhelical angles within the E–F hands in each domain and dramatically changes the two domains of CaM to produce more 'open' conformations

EGFR (Epidermal growth factor receptor) down-regulates CALM2 by phosphorylation at Tyr100 (FDKDGNGyISAAELR).
  Evidence (PMID 3415247; Homo sapiens): Phosphorylation of calmodulin by the epidermal-growth-factor-receptor tyrosine kinase. Phosphorylated calmodulin does not exhibit the characteristic ca2+ shift normally observed with calmodulin in electrophoretic gels, an observation that is consistent with this modification affecting the biological activity of the molecule.

INSR (Insulin receptor) down-regulates CALM2 by phosphorylation at Tyr100 (FDKDGNGyISAAELR).
  Evidence (PMID 3415247; Homo sapiens): The in vitro phosphorylation of calmodulin by the insulin receptor tyrosine kinase. Phosphorylated calmodulin does not exhibit the characteristic ca2+ shift normally observed with calmodulin in electrophoretic gels, an observation that is consistent with this modification affecting the biological activity of the molecule.